Left side:
- adenosine(32) in tRNA: GENERIC:14779; reactive part AMP residue (CHEBI:74411, position 32)
- S-adenosyl-L-methionine [S-adenosyl-L-methionine zwitterion]: CHEBI:59789; formula C15H23N6O5S, charge 1; SMILES C[S+](CC[C@H]([NH3+])C(=O)[O-])C[C@H]1O[C@@H](n2cnc3c(N)ncnc32)[C@H](O)[C@@H]1O
Right side:
- 2'-O-methyladenosine(32) in tRNA: GENERIC:14778; reactive part 2'-O-methyladenosine 5'-phosphate residue (CHEBI:74477, position 32)
- S-adenosyl-L-homocysteine [S-adenosyl-L-homocysteine zwitterion]: CHEBI:57856; formula C14H20N6O5S, charge 0; SMILES Nc1ncnc2c1ncn2[C@@H]1O[C@H](CSCC[C@H]([NH3+])C(=O)[O-])[C@@H](O)[C@H]1O
- H(+) [hydron]: CHEBI:15378; formula H, charge 1; SMILES [H+]
Reaction SMILES (left to right): *O[C@H]1[C@@H](O)[C@H](N2C=NC3=C2N=CN=C3N)O[C@@H]1COP(*)(=O)[O-].C[S+](CC[C@H]([NH3+])C(=O)[O-])C[C@H]1O[C@@H](N2C=NC3=C2N=CN=C3N)[C@H](O)[C@@H]1O>>*O[C@H]1[C@@H](OC)[C@H](N2C=NC3=C2N=CN=C3N)O[C@@H]1COP(*)(=O)[O-].NC1=NC=NC2=C1N=CN2[C@@H]1O[C@H](CSCC[C@H]([NH3+])C(=O)[O-])[C@@H](O)[C@H]1O.[H+]
Status: approved, chemically balanced.

Enzymes curated in Swiss-Prot (1 proteins, 1 organisms):
- Pseudomonas aeruginosa (strain UCBPP-PA14): trmJ, tRNA (cytidine/uridine/adenosine-2'-O-)-methyltransferase TrmJ (A0A0H2ZF87; experimental; PMID:27683218)

Literature: PMID:27683218

These participants make up RHEA:56884: adenosine(32) in tRNA + S-adenosyl-L-methionine = 2'-O-methyladenosine(32) in tRNA + S-adenosyl-L-homocysteine + H(+)
Gene Ontology function: GO:0062105 RNA 2'-O-methyltransferase activity
Specific form of: a ribonucleotide in RNA + S-adenosyl-L-methionine = a 2'-O-methylribonucleotide in RNA + S-adenosyl-L-homocysteine + H(+) (RHEA:58956)
